EC 2.1.1.13: methionine synthase (BRENDA) (part 1 of 2)
Reaction: 5-methyltetrahydrofolate + L-homocysteine = tetrahydrofolate + L-methionine
Class: Transferases > Transferring one-carbon groups > Methyltransferases
Synonyms: 5-methyltetrahydrofolate homocysteine methyltransferase, 5-methyltetrahydrofolate-homocysteine methyltransferase, 5-methyltetrahydrofolate-homocysteine S-methyltransferase, 5-methyltetrahydrofolate-homocysteine transmethylase, B12 N5-methyltetrahydrofolate homocysteine methyltransferase, B12-dependent methionine synthase, cobalamin-dependent methionine synthase, folate-dependent methionine synthase, Met6p, MetH, methionine synthase, methionine synthetase, methyltetrahydrofolate-homocysteine vitamin B12 methyltransferase, methyltransferase, methyltetrahydrofolate-homocysteine, MetS, MS, MS1, MTR, N-methyltetrahydrofolate:L-homocysteine methyltransferase, N5-methyltetrahydrofolate methyltransferase, N5-methyltetrahydrofolate-homocysteine cobalamin methyltransferase, N5-methyltetrahydrofolic-homocysteine vitamin B12 transmethylase, tetrahydrofolate methyltransferase, tetrahydropteroylglutamate methyltransferase, tetrahydropteroylglutamic methyltransferase, vitamin B12 methyltransferase
BRENDA pathways: methionine metabolism
KEGG pathways: Biosynthesis of secondary metabolites; Cysteine and methionine metabolism; One carbon pool by folate; Selenocompound metabolism
MetaCyc pathways: L-methionine biosynthesis I; L-methionine biosynthesis II; L-methionine biosynthesis III; L-methionine salvage from L-homocysteine; S-adenosyl-L-methionine salvage I; S-adenosyl-L-methionine salvage II; folate transformations I; folate transformations II (plants); folate transformations III (E. coli); seleno-amino acid biosynthesis (plants)

Kolhouse, J.F.; Allen, R.H. Recognition of two intracellular cobalamin binding proteins and their identification as methylmalonyl-CoA mutase and methionine synthetase (1977), Proc. Natl. Acad. Sci. USA, 74, 921-925.
Organisms: Oryctolagus cuniculus
Cofactors: vitamin B12 (enzyme contains a derivative of vitamin B12 as prosthetic group)
Source tissue: liver

Buchanan, J.M. Methionine biosynthesis (hog liver) (1971), Methods Enzymol., 17B, 371-378.
Organisms: Sus scrofa
Natural substrates and products: 5-methyltetrahydrofolate + L-homocysteine -> tetrahydrofolate + L-methionine (methionine biosynthesis)
Substrates and products: N5-methyltetrahydropteroylmonoglutamate + L-homocysteine -> tetrahydropteroylmonoglutamate + L-methionine; N5-methyltetrahydropteroyltriglutamate + L-homocysteine -> tetrahydropteroyltriglutamate + L-methionine
Cofactors: S-adenosyl-L-methionine (required); vitamin B12 (enzyme contains a derivative of vitamin B12 as prosthetic group)
Specific activity: assay method
Source tissue: liver
pH stability: 5 (unstable)
Thermal stability: 37 °C (2 h, complete loss of activity)
Stability: acetone inactivates; freezing and thawing, 40% loss of activity; mercaptoethanol, 0.2 M, inactivation after 2 h at 24°C or during freezing and thawing, no effect at 0°C
Storage: 0°C, glutathione, N2-atmosphere, stable for at least a week

Cheng, F.W.; Shane, B.; Stokstad, E.L.R. Pentaglutamate derivatives of folate as substrates for rat liver tetrahydropteroylglutamate methyltransferase and 5,10-methylenetetrahydrofolate reductase (1975), Can. J. Biochem., 53, 1020-1027.
Organisms: Rattus norvegicus
Substrates and products: 5-methyl-5,6,7,8-tetrahydropteroylpentaglutamate + L-homocysteine -> ?; N5-methyltetrahydrofolate + L-homocysteine -> tetrahydrofolate + L-methionine; N5-methyltetrahydropteroylmonoglutamate + L-homocysteine -> tetrahydropteroylmonoglutamate + L-methionine; N5-methyltetrahydropteroylpentaglutamate + L-homocysteine -> tetrahydropteroylpentaglutamate + L-methionine
KM: 0.004 mM for 5-Methyl-5,6,7,8-tetrahydropteroylpentaglutamate; 0.013 mM for 5-methyl-5,6,7,8-tetrahydropteroylmonoglutamate
Source tissue: liver
pH optimum: 6.5

Guest, J.R.; Friedman, S.; Foster, M.A.; Tejerina, G.; Woods, D.D. Transfer of the methyl group from N5-methyltetrahydrofolates to homocysteine in Escherichia coli (1964), Biochem. J., 92, 497-504.
Organisms: Escherichia coli, Escherichia coli B / ATCC 11303
Protein: B [Escherichia coli, Escherichia coli B / ATCC 11303]
Substrates and products: S-adenosylhomocysteine replaces homocysteine as methyl acceptor to a limited extent [Escherichia coli, Escherichia coli B / ATCC 11303]; N5-methyltetrahydropteroylmonoglutamate + L-homocysteine -> tetrahydropteroylmonoglutamate + L-methionine [Escherichia coli, Escherichia coli B / ATCC 11303]; N5-methyltetrahydropteroyltriglutamate + L-homocysteine -> tetrahydropteroyltriglutamate + L-methionine [Escherichia coli, Escherichia coli B / ATCC 11303]
Cofactors: ATP (required) [Escherichia coli]; enzyme requires another protein fraction, ATP, Mg2+, FAD and a NADH-generating system [Escherichia coli]; vitamin B12 (enzyme contains a derivative of vitamin B12 as prosthetic group) [Escherichia coli]
Metals and ions: Mg2+ (required) [Escherichia coli]

Loughlin, R.E.; Elford, H.L.; Buchanan, J.M. Enzymatic synthesis of the methyl group of methionine (1964), J. Biol. Chem., 239, 2888-2895.
Organisms: Sus scrofa
Natural substrates and products: 5-methyltetrahydrofolate + L-homocysteine -> tetrahydrofolate + L-methionine (methionine biosynthesis)
Substrates and products: N5-methyltetrahydropteroylmonoglutamate + L-homocysteine -> tetrahydropteroylmonoglutamate + L-methionine; N5-methyltetrahydropteroyltriglutamate + L-homocysteine -> tetrahydropteroyltriglutamate + L-methionine
Cofactors: FAD (enzyme requires reduced FAD and S-adenosyl-L-methionine); S-adenosyl-L-methionine (bacterial enzyme requires reduced FAD and S-adenosyl-L-methionine); vitamin B12 (enzyme contains a derivative of vitamin B12 as prosthetic group)
Source tissue: liver
pH optimum: 7
pH range: 6.2-8.2 (pH about 50% of maximum activity at pH 6.2 and 8.2)
pH stability: 5 (precipitation at pH 5 inactivates)
Thermal stability: 37 °C (2 h, complete loss of activity)
Stability: acetone inactivates; freezing and thawing, 40% loss of activity; mercaptoethanol, 0.2 M, inactivation after 2 h at 24°C or during freezing and thawing, no effect at 0°C; precipitation at pH 5 inactivates
Storage: 0°C, glutathione, N2-atmosphere, stable for at least a week

Foster, M.A.; Dilworth, M.J.; Woods, D.D. Cobalamin and the synthesis of methionine by Escherichia coli (1964), Nature, 201, 39-42.
Organisms: Escherichia coli
Substrates and products: N5-methyltetrahydropteroylmonoglutamate + L-homocysteine -> tetrahydropteroylmonoglutamate + L-methionine
Cofactors: enzyme requires another protein fraction, ATP, Mg2+, FAD and a NADH-generating system; vitamin B12 (enzyme contains a derivative of vitamin B12 as prosthetic group)
Metals and ions: Mg2+ (required)
KM: 0.00065 mM for S-adenosyl-L-methionine

Gonzalez, J.C.; Banerjee, R.V.; Huang, S.; Sumner, J.S.; Matthews, R.G. Comparison of cobalamin-independent and cobalamin-dependent methionine synthases from Escherichia coli: two solutions to the same chemical problem (1992), Biochemistry, 31, 6045-6056.
Organisms: Escherichia coli
Cofactors: vitamin B12 (enzyme contains a derivative of vitamin B12 as prosthetic group)

Luschinsky, C.L.; Drummond, J.T.; Matthews, R.G.; Ludwig, M.L. Crystallization and preliminary X-ray diffraction studies of the cobalamin-binding domain of methionine synthase from Escherichia coli (1992), J. Mol. Biol., 225, 557-560.
Organisms: Escherichia coli
Cofactors: vitamin B12 (enzyme contains a derivative of vitamin B12 as prosthetic group)
Temperature optimum: 45 °C
Storage: -80°C, methylated enzyme
Crystal structure: cobalamin-binding domain

Magnum, J.H.; Steuart, B.W.; North, J.A. The isolation of N5-methyltetrahydrofolate-homocysteine transmethylase from bovine brain (1972), Arch. Biochem. Biophys., 148, 63-69.
Organisms: Bos taurus
Substrates and products: N5-methyltetrahydrofolate + L-homocysteine -> tetrahydrofolate + L-methionine
Cofactors: S-adenosyl-L-methionine (required)
Source tissue: adrenal gland; brain; heart; kidney; liver; distribution in tissues; pancreas; spinal cord; spleen; thyroid gland
pH optimum: 6.5-7.2
Temperature optimum: 45 °C

Taylor, R.T.; Hanna, M.L. Escherichia coli B N5-methyltetrahydrofolate-homocysteine cobalamin methyltransferase: binding of the folate substrate to the enzyme (1972), Arch. Biochem. Biophys., 151, 401-413.
Organisms: Escherichia coli, Escherichia coli B / ATCC 11303
Protein: B [Escherichia coli, Escherichia coli B / ATCC 11303]
Reaction and mechanism: 5-methyltetrahydrofolate + L-homocysteine = tetrahydrofolate + L-methionine (mechanism) [Escherichia coli]
Substrates and products: binding of the folate substrate [Escherichia coli, Escherichia coli B / ATCC 11303]; N5-methyltetrahydrofolate + L-homocysteine -> tetrahydrofolate + L-methionine [Escherichia coli, Escherichia coli B / ATCC 11303]
Cofactors: vitamin B12 (enzyme contains a derivative of vitamin B12 as prosthetic group) [Escherichia coli]
KM: 0.035 mM for 5-methyltetrahydrofolate [Escherichia coli]

Rudiger, H. On the cation sensibility of the vitamin B12-dependent methionine synthetase (5-methyltetrahydrofolate-homocysteine-methyltransferase from Escherichia coli) (1973), FEBS Lett., 35, 295-298.
Organisms: Escherichia coli
Substrates and products: N5-methyltetrahydrofolate + L-homocysteine -> tetrahydrofolate + L-methionine
Cofactors: vitamin B12 (enzyme contains a derivative of vitamin B12 as prosthetic group)
Metals and ions: Mg2+ (activates)
Activators (+): K+ (at 67 mM 1.4 fold activity); Li+ (at 67 mM, 1.3fold activity); Na+ (at 67 mM 1.5 fold activity); NH4+ (at 67 mM 1.5 fold activity); S-adenosylmethionine (at about 0.0001 mM); TrisHCl (at 67 mM 1.2 fold activity)

Mangum, J.H.; North, J.A. Isolation of a cobalamin containing 5-methyltetrahydrofolate-homocysteine transmethylase from mammalian kidney (1971), Biochemistry, 10, 3765-3769.
Organisms: Sus scrofa
Substrates and products: N5-methyltetrahydropteroyltriglutamate + L-homocysteine -> tetrahydropteroyltriglutamate + L-methionine
Cofactors: absolute requirement for a reducing system; S-adenosyl-L-methionine (partially stimulates); vitamin B12 (enzyme contains a derivative of vitamin B12 as prosthetic group)
Source tissue: kidney
Stability: homocysteine, 0.01 M, stabilizes
Storage: -20°C, ammonium sulfate paste containing homocysteine

Taylor, R.T. Escherichia coli B N5-methyltetrahydrofolate-homocysteine cobalamin methyltransferase: gel-filtration behavior of apoenzyme and holoenzymes (1971), Biochim. Biophys. Acta, 242, 355-364.
Organisms: Escherichia coli, Escherichia coli B / ATCC 11303
Protein: B [Escherichia coli, Escherichia coli B / ATCC 11303]
Cofactors: vitamin B12 (enzyme contains a derivative of vitamin B12 as prosthetic group) [Escherichia coli]
Molecular weight: 150000 Da (gel filtration) [Escherichia coli]

Frasca, V.; Banerjee, R.V.; Dunham, W.R.; Sands, R.; Matthews, R.G. Cobalamin-dependent methionine synthase from Escherichia coli B: Electron paramagnetic resonance spectra of the inactive form and the active methylated form of the enzyme (1988), Biochemistry, 27, 8458-8465.
Organisms: Escherichia coli
Reaction and mechanism: 5-methyltetrahydrofolate + L-homocysteine = tetrahydrofolate + L-methionine (mechanism)
Cofactors: absolute requirement for a reducing system; S-adenosyl-L-methionine (required)
Metals and ions: Cu (1:1 stoichiometry with Co)
Specific activity: 9.3-11.7 µmol/min/mg
Subunits: monomer (x * 133000, SDS-PAGE)
Molecular weight: 133000 Da (x * 133000, SDS-PAGE); 153000 Da (gel filtration)

Taylor, R.T.; Weissbach, H. N5-Methyltetrahydrofolate-homocysteine methyltransferases (1973), The Enzymes, 3rd Ed. (Boyer, P. D. , ed. ), 12, 121-165.
Organisms: Auxenochlorella pyrenoidosa, Bos taurus, Cereibacter sphaeroides, Escherichia coli, Gallus gallus, Homo sapiens, Klebsiella aerogenes, Ochromonas malhamensis, Rattus norvegicus, Salmonella enterica subsp. enterica serovar Typhimurium, Sus scrofa
Reaction and mechanism: 5-methyltetrahydrofolate + L-homocysteine = tetrahydrofolate + L-methionine (mechanism) [Salmonella enterica subsp. enterica serovar Typhimurium, Gallus gallus, Escherichia coli, Homo sapiens, Rattus norvegicus, Sus scrofa, Bos taurus, Cereibacter sphaeroides, Klebsiella aerogenes, Auxenochlorella pyrenoidosa, Ochromonas malhamensis]
Substrates and products: 5-methyltetrahydrofolate + 2-mercaptoethanol -> S-methylmercaptoethanol + tetrahydrofolate [Escherichia coli]; 5-methyltetrahydrofolate + L-homocysteine -> tetrahydrofolate + L-methionine [Escherichia coli]; N5-methyltetrahydropteroylmonoglutamate + L-homocysteine -> tetrahydropteroylmonoglutamate + L-methionine [Salmonella enterica subsp. enterica serovar Typhimurium, Gallus gallus, Escherichia coli, Homo sapiens, Rattus norvegicus, Sus scrofa, Bos taurus, Cereibacter sphaeroides, Klebsiella aerogenes, Auxenochlorella pyrenoidosa, Ochromonas malhamensis]; N5-methyltetrahydropteroyltriglutamate + L-homocysteine -> tetrahydropteroyltriglutamate + L-methionine [Salmonella enterica subsp. enterica serovar Typhimurium, Gallus gallus, Escherichia coli, Homo sapiens, Rattus norvegicus, Sus scrofa, Bos taurus, Cereibacter sphaeroides, Klebsiella aerogenes, Auxenochlorella pyrenoidosa, Ochromonas malhamensis]; S-adenosyl-L-methionine + L-homocysteine -> methionine + S-adenosyl-L-homocysteine [Escherichia coli]; S-adenosyl-L-methionine + tetrahydrofolate -> 5-methyltetrahydrofolate + S-adenosyl-L-homocysteine [Escherichia coli]
Cofactors: absolute requirement for a reducing system [Salmonella enterica subsp. enterica serovar Typhimurium, Gallus gallus, Escherichia coli, Homo sapiens, Rattus norvegicus, Sus scrofa, Bos taurus, Cereibacter sphaeroides, Klebsiella aerogenes, Auxenochlorella pyrenoidosa, Ochromonas malhamensis]; S-adenosyl-L-methionine (required) [Salmonella enterica subsp. enterica serovar Typhimurium, Gallus gallus, Escherichia coli, Homo sapiens, Rattus norvegicus, Sus scrofa, Bos taurus, Cereibacter sphaeroides, Klebsiella aerogenes, Auxenochlorella pyrenoidosa, Ochromonas malhamensis]; S-adenosyl-L-methionine (role of S-adenosyl-L-methionine) [Escherichia coli]; vitamin B12 (enzyme contains a derivative of vitamin B12 as prosthetic group) [Salmonella enterica subsp. enterica serovar Typhimurium, Gallus gallus, Escherichia coli, Homo sapiens, Rattus norvegicus, Sus scrofa, Bos taurus, Cereibacter sphaeroides, Klebsiella aerogenes, Auxenochlorella pyrenoidosa, Ochromonas malhamensis]
KM: 0.0016 mM for S-adenosyl-L-methionine [Escherichia coli]; 0.016 mM for L-homocysteine [Escherichia coli]; 0.03 mM for 5-methyltetrahydrofolate [Escherichia coli]
kcat: 0.0217 s-1 for S-adenosyl-L-methionine [Escherichia coli]; 0.0367 s-1 for S-adenosyl-L-methionine [Escherichia coli]; 8.33-13 s-1 for 5-methyltetrahydrofolate [Escherichia coli]
Specific activity: assay method [Escherichia coli, Homo sapiens, Sus scrofa]
Localisation: cytoplasm [Rattus norvegicus]; mitochondrion [Rattus norvegicus]
Source tissue: brain [Homo sapiens, Bos taurus]; kidney [Homo sapiens, Sus scrofa, Bos taurus]; liver [Gallus gallus, Homo sapiens, Rattus norvegicus, Sus scrofa, Bos taurus]; tissue culture [Homo sapiens]; tissue culture (a variety of mammalian cell lines in tissue culture) [Rattus norvegicus, Sus scrofa, Bos taurus, Auxenochlorella pyrenoidosa]
Molecular weight: 140000-150000 Da (gel filtration, sedimentation coefficient in sucrose density gradients) [Escherichia coli]
Purification: B [Escherichia coli]
Renaturation: incubation of resolved apoenzyme with methyl-B12 results in spontaneous formation of holoenzyme [Escherichia coli]

Sato, K.; Hiei, E.; Shimizu, S. Affinity chromatography of N5-methyltetrahydrofolate-homocysteine methyltransferase on a cobalamin-Sepharose (1978), FEBS Lett., 85, 73-76.
Organisms: Escherichia coli
Purification: affinity chromatography

Grabau, W.; Rudiger, H. Purification and properties of the tetrahydropteroylglutamate methyltransferase from green beans (Phaseolus vulgaris) (1977), Hoppe-Seyler's Z. Physiol. Chem., 358, 695-698.
Organisms: Phaseolus vulgaris
Substrates and products: N5-methyltetrahydropteroylmonoglutamate + L-homocysteine -> tetrahydropteroylmonoglutamate + L-methionine
Metals and ions: Mg2+ (activates)
KM: 0.43 mM for L-homocysteine; 2.4 mM for N5-methyltetrahydropteroylmonoglutamate
Specific activity: assay method
Molecular weight: 40000 Da (gel filtration)
pH optimum: 6.5
Temperature optimum: 31 °C; 39 °C
Temperature range: 10-39 °C (10°C: about 10% of maximum activity, 39°C: maximum activity); 15-31 °C (15°C: about 10% of maximum activity, 31°C: maximum activity)
pH stability: 7 (stability optimum, 0°C, t1/2: 6 days)
Storage: 0°C, pH 7, half-life 6 days; freeze-dried, 20% loss of activity after 3 months

Kageyama, M.; Perlman, D. Inhibition of N5-methyltetrahodrofolate-homocysteine transmethylase by a vitamin B12-antimetabolite (1977), Biochem. Biophys. Res. Commun., 76, 420-423.
Organisms: Escherichia coli, Escherichia coli B / ATCC 11303
Organism: B []

Taylor, R.T.; Weissbach, H. N5-Methytetrahydrofolate-homocysteine (vitamin B12) methyltransferase (Escherichia coli B) (1971), Methods Enzymol., 17B, 379-388.
Organisms: Escherichia coli, Escherichia coli B / ATCC 11303
Protein: B [Escherichia coli, Escherichia coli B / ATCC 11303]
Reaction and mechanism: 5-methyltetrahydrofolate + L-homocysteine = tetrahydrofolate + L-methionine (mechanism) [Escherichia coli]
Substrates and products: 5-methyltetrahydrofolate + L-homocysteine -> tetrahydrofolate + L-methionine [Escherichia coli, Escherichia coli B / ATCC 11303]; N5-methyltetrahydrofolate + L-homocysteine -> tetrahydrofolate + L-methionine [Escherichia coli, Escherichia coli B / ATCC 11303]
Cofactors: vitamin B12 (enzyme contains a derivative of vitamin B12 as prosthetic group) [Escherichia coli]
KM: 0.0016 mM for S-adenosyl-L-methionine [Escherichia coli]; 0.016 mM for L-homocysteine [Escherichia coli]; 0.06 mM for 5-methyltetrahydrofolate [Escherichia coli]
Specific activity: assay method [Escherichia coli]
Molecular weight: 140000 Da (sucrose density gradient centrifugation) [Escherichia coli]
Storage: -20°C, 15-20 mg/ml protein, stable for at least 1 month [Escherichia coli]
Purification: B [Escherichia coli]

Lucchini, G.; Piazza, I.; Biachetti, R. B12-dependent methyl-H4-Folate homocysteine methyltransferase in Euglena gracilis (1984), Plant Sci. Lett., 36, 177-179.
Organisms: Euglena gracilis
Substrates and products: N5-methyltetrahydrofolate + L-homocysteine -> tetrahydrofolate + L-methionine
Cofactors: absolute requirement for a reducing system; S-adenosyl-L-methionine (required); vitamin B12 (enzyme contains a derivative of vitamin B12 as prosthetic group)
Purification: partial

Sauer, H. Methionine synthase (1983), Methods Enzym. Anal. , 3rd Ed. (Bergmeyer, H. U. , ed. ), 3, 304-311.
Organisms: Escherichia coli, Homo sapiens
Cofactors: vitamin B12 (enzyme contains a derivative of vitamin B12 as prosthetic group) [Escherichia coli, Homo sapiens]
Specific activity: assay method [Escherichia coli, Homo sapiens]
Source tissue: tissue culture (leukemia cells) [Homo sapiens]

Ohmori, H.; Fukui, S. Vitamin B12-dependent methionine synthetase in photosynthetic bacteria: Partial purification and properties (1974), Agric. Biol. Chem., 38, 1317-1324.
Organisms: Chromatium sp., Chromatium sp. D, Rhodospirillum rubrum
Protein: D [Chromatium sp., Chromatium sp. D]
Cofactors: S-adenosyl-L-methionine [Chromatium sp.]; S-adenosyl-L-methionine (required) [Rhodospirillum rubrum]; vitamin B12 (enzyme contains a derivative of vitamin B12 as prosthetic group) [Rhodospirillum rubrum, Chromatium sp.]
pH optimum: 6.5-6.6 [Rhodospirillum rubrum]; 7.5-7.8 [Chromatium sp.]
pH range: 6-7.5 (pH 6.0: about 75% of maximum activity, pH 7.5: about 35% of activity maximum) [Rhodospirillum rubrum]; 6.5-8.3 (pH 6.5: about 30% of maximum activity, pH 8.3: about 85% of maximum activity) [Chromatium sp.]
Purification: partial [Rhodospirillum rubrum, Chromatium sp.]

Fujii, K.; Huennekens, F.M. Activation of methionine synthetase by a reduced triphosphopyridine nucleotide-dependent flavoprotein system (1974), J. Biol. Chem., 249, 6745-6753.
Organisms: Escherichia coli
Protein: K12
Substrates and products: N5-methyltetrahydrofolate + L-homocysteine -> tetrahydrofolate + L-methionine
Cofactors: vitamin B12 (1 mol per mol of protein, MW 186000); vitamin B12 (enzyme contains a derivative of vitamin B12 as prosthetic group)
Specific activity: 3.8 µmol/min/mg
Molecular weight: 186000 Da (gel filtration)
Purification: K12

Coward, J.K.; Chello, P.L.; Cashmore, A.R.; Parameswaran, K.N.; DeAngelis, L.M.; Bertiono, J.R. 5-methyl-5,6,7,8-tetrahydropteroyl oligo-gamma-L-glutamates: synthesis and kinetic studies with methionine synthetase from bovine brain (1975), Biochemistry, 14, 1548-1552.
Organisms: Bos taurus
Substrates and products: 5-methyl-5,6,7,8-tetrahydropteroylheptaglutamate + homocysteine -> ?; 5-methyl-5,6,7,8-tetrahydropteroylpentaglutamate + L-homocysteine -> ?; 5-methyl-5,6,7,8-tetrahydropteroyltriglutamate + L-homocysteine -> ?; N5-methyltetrahydrofolate + L-homocysteine -> tetrahydrofolate + L-methionine; N5-methyltetrahydropteroylheptaglutamate + L-homocysteine -> tetrahydropteroylheptaglutamate + L-methionine; N5-methyltetrahydropteroylmonoglutamate + L-homocysteine -> tetrahydropteroylmonoglutamate + L-methionine; N5-methyltetrahydropteroylpentaglutamate + L-homocysteine -> tetrahydropteroylpentaglutamate + L-methionine; N5-methyltetrahydropteroyltriglutamate + L-homocysteine -> tetrahydropteroyltriglutamate + L-methionine
KM: 0.0223 mM for 5-Methyl-5,6,7,8-tetrahydropteroylheptaglutamate; 0.0244 mM for 5-methyl-5,6,7,8-tetrahydropteroyltriglutamate; 0.0277 mM for 5-Methyl-5,6,7,8-tetrahydropteroylpentaglutamate; 0.0731 mM for 5-methyl-5,6,7,8-tetrahydropteroylmonoglutamate
Source tissue: brain

Kolhouse, J.F.; Utley, C.; Stabler, S.P.; Allen, R.H. Mechanism of conversion of human apo- to holomethionine synthase by various forms of cobalamin (1991), J. Biol. Chem., 266, 23010-23015.
Organisms: Escherichia coli, Escherichia coli B / ATCC 11303, Homo sapiens, Rattus norvegicus
Protein: B [Escherichia coli, Escherichia coli B / ATCC 11303]
Reaction and mechanism: 5-methyltetrahydrofolate + L-homocysteine = tetrahydrofolate + L-methionine (mechanism) [Escherichia coli, Homo sapiens, Rattus norvegicus]
Cofactors: vitamin B12 (mechanism of conversion of apo- to holomethionine synthase by various forms of cobalamin) [Escherichia coli, Homo sapiens, Rattus norvegicus]; vitamin B12 (enzyme contains a derivative of vitamin B12 as prosthetic group) [Escherichia coli, Homo sapiens, Rattus norvegicus]; vitamin B12 (methylcobalamin tightly bound and required) [Homo sapiens, Rattus norvegicus]
Source tissue: lymphocyte [Homo sapiens]; pancreas [Homo sapiens]

Beck, W.S.; Thorndike, J. Differences in coenzyme specificity of the N5-methyltetrahydrofolate-homocysteine methyltransferases of various species: implications for corrin binding loci (1984), Biochem. Biophys. Res. Commun., 120, 74-80.
Organisms: Escherichia coli, Homo sapiens, Propionibacterium freudenreichii subsp. shermanii, Rattus norvegicus
Cofactors: cobinamide (more active than cyanocobalamin with rat liver enzyme, but inhibitory with E. coli enzyme) [Escherichia coli, Homo sapiens, Rattus norvegicus]; vitamin B12 [Propionibacterium freudenreichii subsp. shermanii]; vitamin B12 (enzyme contains a derivative of vitamin B12 as prosthetic group) [Escherichia coli, Homo sapiens, Rattus norvegicus]
Activators (+): cyanocobalamin (supports methyltransferase in extracts of animal tissues and Escherichia coli) [Escherichia coli, Homo sapiens, Rattus norvegicus]
Source tissue: kidney [Homo sapiens]; liver [Homo sapiens, Rattus norvegicus]; lymphocyte [Homo sapiens]; pancreas [Homo sapiens]

Utley, C.S.; Marcell, P.D.; Allen, R.H.; Antony, A.C.; Kolhouse, J.F. Isolation and characterization of methionine synthetase from human placenta (1985), J. Biol. Chem., 260, 13656-13665.
Organisms: Homo sapiens
Cofactors: vitamin B12 (i.e. cobalamin, 1 mol per mol of enzyme); vitamin B12 (enzyme contains a derivative of vitamin B12 as prosthetic group)
Source tissue: placenta
Subunits: x * 90000 + x * 45000 + x * 35000, SDS-PAGE of reduced enzyme
Molecular weight: 35000 Da (x * 90000 + x * 45000 + x * 35000, SDS-PAGE of reduced enzyme); 45000 Da (x * 90000 + x * 45000 + x * 35000, SDS-PAGE of reduced enzyme); 90000 Da (x * 90000 + x * 45000 + x * 35000, SDS-PAGE of reduced enzyme); 160000 Da (gel filtration)
Stability: rapid loss of activity in frozen state
Storage: 4°C, 20% loss of activity after 2 weeks

Paessens, A.; Rudiger, H. Purification and chemical characterization of the vitamin-B12-dependent 5-methyltetrahydrofolate: homocysteine methyltransferase from Escherichia coli B (1980), Eur. J. Biochem., 112, 47-51.
Organisms: Escherichia coli, Escherichia coli B / ATCC 11303, Homo sapiens
Protein: B [Escherichia coli, Escherichia coli B / ATCC 11303]
Source tissue: placenta [Homo sapiens]
Subunits: x * 49500, 2 different types of subunits, SDS-PAGE [Escherichia coli]
Molecular weight: 49500 Da (x * 49500, 2 different types of subunits, SDS-PAGE) [Escherichia coli]; 200000 Da (gel filtration) [Escherichia coli]

Matthews, R.G. Cobalamin-dependent methyltransferases (2001), Acc. Chem. Res., 34, 681-689.
Organisms: Escherichia coli
Reaction and mechanism: 5-methyltetrahydrofolate + L-homocysteine = tetrahydrofolate + L-methionine review, detailed mechanism

Yamada, K.; Kawata, T.; Wada, M.; Isshiki, T.; Onoda, J.; Kawanishi, T.; Kunou, A.; Tadokoro, T.; Tobimatsu, T.; Maekawa, A.; Toraya, T. Extremely low activity of methionine synthase in vitamin B-12-deficient rats may be related to effects on coenzyme stabilization rather than to changes in coenzyme induction (2000), J. Nutr., 130, 1894-1900.
Organisms: Rattus norvegicus
Stability: apoenzyme is very unstable, may be stabilized by forming a complex with methylcobalamin
Application: medicine (B12-deficient diet leads to extremely low activity of enzyme possibly due to effects of coenzyme stabilization)

Jarrett, J.T.; Goulding, C.W.; Fluhr, K.; Huang, S.; Matthews, R.G. Purification and assay of cobalamin-dependent methionine synthase from Escherichia coli (1997), Methods Enzymol., 281, 196-213.
Organisms: Escherichia coli
Specific activity: assay method
Purification: preparation of different cobalamin forms

Chen, Z.; Crippen, K.; Gulati, S.; Banerjee, R. Purification and kinetic mechanism of a mammalian methionine synthase from pig liver (1994), J. Biol. Chem., 269, 27193-27197.
Organisms: Sus scrofa
Reaction and mechanism: 5-methyltetrahydrofolate + L-homocysteine = tetrahydrofolate + L-methionine (mechanism); 5-methyltetrahydrofolate + L-homocysteine = tetrahydrofolate + L-methionine (ordered sequential mechanism)
Cofactors: S-adenosyl-L-methionine (required)
Metals and ions: Co2+; no other metals except for Co
Subunits: monomer (1 * 151000, SDS-PAGE)
Molecular weight: 151000 Da (1 * 151000, SDS-PAGE); 151000-155000 Da (gel filtration)

Bandarian, V.; Matthews, R.G. Quantitation of rate enhancements attained by the binding of cobalamin to methionine synthase (2001), Biochemistry, 40, 5056-5064.
Organisms: Escherichia coli
Reaction and mechanism: 5-methyltetrahydrofolate + L-homocysteine = tetrahydrofolate + L-methionine mechanism

Hall, D.A.; Jordan-Starck, T.C.; Loo, R.O.; Ludwig, M.L.; Matthews, R.G. Interaction of flavodoxin with cobalamin-dependent methionine synthase (2000), Biochemistry, 39, 10711-10719.
Organisms: Escherichia coli
Protein: metH (P13009)
Reaction and mechanism: 5-methyltetrahydrofolate + L-homocysteine = tetrahydrofolate + L-methionine (remethylation of inactivated enzyme and interaction with flavodoxin)

Hall, D.A.; Vander Kooi, C.W.; Stasik, C.N.; Stevens, S.Y.; Zuiderweg, E.R.P.; Matthews, R.G. Mapping the interactions between flavodoxin and its physiological partners flavodoxin reductase and cobalamin-dependent methionine synthase (2001), Proc. Natl. Acad. Sci. USA, 98, 9521-9526.
Organisms: Escherichia coli
Reaction and mechanism: 5-methyltetrahydrofolate + L-homocysteine = tetrahydrofolate + L-methionine (remethylation of inactivated enzyme and interaction with flavodoxin)

Kenyon, S.H.; Nicolaou, A.; Ast, T.; Gibbons, W.A. Stimulation in vitro of vitamin B12-dependent methionine synthase by polyamines (1996), Biochem. J., 316, 661-665.
Organisms: Rattus norvegicus
Activators (+): cadaverine (up to 40% stimulation at 1 mm); putrescine (up to 50% stimulation at 1 mm); spermidine (up to 2.5 fold stimulation at 1 mm); spermine (up to 4 fold stimulation at 1 mm)

Jarrett, J.T.; Huang, S.; Matthews, R.G. Methionine synthase exists in two distinct conformations that differ in reactivity toward methyltetrahydrofolate, adenosylmethionine, and flavodoxin (1998), Biochemistry, 37, 5372-5382.
Organisms: Escherichia coli
Reaction and mechanism: 5-methyltetrahydrofolate + L-homocysteine = tetrahydrofolate + L-methionine (enzyme exists in two different conformations that interconvert in the cob(II)alamin oxidation state, control of reactivity)

Goulding, C.W.; Matthews, R.G. Cobalamin-dependent methionine synthase from Escherichia coli: Involvement of zinc in homocysteine activation (1997), Biochemistry, 36, 15749-15757.
Organisms: Escherichia coli
Metals and ions: Zn2+ (0.9 equiv. of zinc per mole, removal results in inactive enzyme)
Variants: Cys310Ser (contains less than 0.05 equiv. of zinc, no proton release upon incubation with L-homocysteine, no enzymativc activity of holoenzyme); Cys311Ser (contains less than 0.05 equiv. of zinc, no proton release upon incubation with L-homocysteine, no enzymativc activity of holoenzyme); truncated MetH(2-649) protein, contains 0.9 equiv. of zinc, still proton release upon incubation with L-homocysteine

Yamada, K.; Yamada, S.; Tobimatsu, T.; Torava, T. Heterologous high level expression, purification, and enzymological properties of recombinant rat cobalamin-dependent methionine synthase (1999), J. Biol. Chem., 274, 35571-35576.
Organisms: Rattus norvegicus
Reaction and mechanism: 5-methyltetrahydrofolate + L-homocysteine = tetrahydrofolate + L-methionine (mechanism)
KM: 0.0026 mM for L-homocysteine; 0.089 mM for N5-methyltetrahydrofolate
Subunits: x * 140000, SDS-PAGE, recombinant enzyme
Molecular weight: 140000 Da (x * 140000, SDS-PAGE, recombinant enzyme)

Goulding, C.W.; Postigo, D.; Matthews, R.G. Cobalamin-dependent methionine synthase is a modular protein with distinct regions for binding homocysteine, methyltetrahydrofolate, cobalamin, and adenosylmethionine (1997), Biochemistry, 36, 8082-8091.
Organisms: Escherichia coli
Protein: metH (P13009)
Variants: truncated MetH(2-649) protein catalyzes partial enzymic reactions, truncated MetH(2-649) + Cys310Ala or + Cys311Ala indicate modular structure of enzyme comprising of four separate regions

Gulati, S.; Brody, L.C.; Banerjee, R. Posttranscriptional regulation of mammalian methionine synthase by B12 (1999), Biochem. Biophys. Res. Commun., 259, 436-442.
Organisms: Chlorocebus aethiops, Homo sapiens
Protein: African Green monkey, Cos-7, i.e. SV40-transformed kidney cells [Chlorocebus aethiops]; HeLa cells, HepG2 cells and transformed kidney cells [Homo sapiens]
Activators (+): vitamin B12 (2 to 14 fold stimulation after addition to media due to posttranscriptional regulation) [Homo sapiens, Chlorocebus aethiops]
Source tissue: kidney [Homo sapiens, Chlorocebus aethiops]

Drummond, J.T.; Matthews, R.G. Nitrous oxide degradation by cobalamin-dependent methionine synthase: characterization of the reactants and products in the inactivation reaction (1994), Biochemistry, 33, 3732-3741.
Organisms: Escherichia coli